Ortholog: cyclin-dependent kinase 7
KEGG ortholog K02202
Symbol: CDK7
EC: 2.7.11.22, 2.7.11.23

Pathways
  Basal transcription factors (map03022)
  Nucleotide excision repair (map03420)
  Cell cycle (map04110)

Functional classification
  KEGG Orthology (KO) > Brite Hierarchies > Protein families: metabolism > Protein kinases
  KEGG Orthology (KO) > Brite Hierarchies > Protein families: genetic information processing > Transcription machinery
  KEGG Orthology (KO) > Brite Hierarchies > Protein families: genetic information processing > Messenger RNA biogenesis
  KEGG Orthology (KO) > Brite Hierarchies > Protein families: genetic information processing > DNA repair and recombination proteins
  Enzymes > 2. Transferases > 2.7  Transferring phosphorus-containing groups > 2.7.11  Protein-serine/threonine kinases > 2.7.11.22  cyclin-dependent kinase
  Enzymes > 2. Transferases > 2.7  Transferring phosphorus-containing groups > 2.7.11  Protein-serine/threonine kinases > 2.7.11.23  [RNA-polymerase]-subunit kinase
  Protein kinases > Serine/threonine kinases: CMGC group > CDK family
  Transcription machinery > Eukaryotic type > RNA polymerase II system > Basal transcription factors > TFIIH
  Messenger RNA biogenesis > Eukaryotic type > mRNA processing factors > 5' end processing > Capping factors
  DNA repair and recombination proteins > Eukaryotic type > SSBR (single strand breaks repair) > NER (nucleotide excision repair) > TFIIH complex

Genes in model organisms
  Homo sapiens (human): CDK7
  Mus musculus (house mouse): Cdk7
  Drosophila melanogaster (fruit fly): Cdk7
  Caenorhabditis elegans (nematode): cdk-7
  Saccharomyces cerevisiae (budding yeast): KIN28
  Arabidopsis thaliana (thale cress): CDKD1;3, CAK4, CDKD1;1
  Rattus norvegicus (rat): Cdk7
  Danio rerio (zebrafish): cdk7
  Schizosaccharomyces pombe (fission yeast): mcs6
  Oryza sativa japonica (Japanese rice): CAK-R2

Cross-references
  COG: COG0515
  GO: 0004693 0008353

References
  Tirode F et al. Reconstitution of the transcription factor TFIIH: assignment of functions for the three enzymatic subunits, XPB, XPD, and cdk7. Mol Cell 3:87-95 (1999) doi:10.1016/S1097-2765(00)80177-X
